MNXR105460: Virtual reaction/potential definition

Reaction: adenosine 3',5'-bisphosphate + Activated-sulphur = 3'-phosphoadenylyl sulfate
Not balanced or not checked.
Compounds:
- adenosine 3',5'-bisphosphate (MNXM1103458; chebi:58343), C10H11N5O10P2, charge -4, SMILES NC1=NC=NC2=C1N=CN2[C@@H]1O[C@H](COP(=O)([O-])[O-])[C@@H](OP(=O)([O-])[O-])[C@H]1O
- Activated-sulphur (MNXM166880; biggM:HC02116)
- 3'-phosphoadenylyl sulfate (MNXM1104555; chebi:58339), C10H11N5O13P2S, charge -4, SMILES NC1=NC=NC2=C1N=CN2[C@@H]1O[C@H](COP(=O)([O-])OS(=O)(=O)[O-])[C@@H](OP(=O)([O-])[O-])[C@H]1O

The same reaction in each source database:
- BiGG r1332 (Virtual reaction/potential definition): Adenosine 3',5'-bisphosphate + Activated-sulphur = 3'-Phosphoadenylyl sulfate
